TorA specific chaperone
KEGG ortholog K03533
Symbol: torD

[Pathways]
* Methane metabolism (map00680)
* Metabolic pathways (map01100)
* Microbial metabolism in diverse environments (map01120)
* Two-component system (map02020)

[Functional classification]
* KEGG Orthology (KO) > Brite Hierarchies > Protein families: genetic information processing > Chaperones and folding catalysts
* KEGG Orthology (KO) > Brite Hierarchies > Protein families: signaling and cellular processes > Transporters
* Chaperones and folding catalysts > Other chaperones and cochaperones > Others
* Transporters > Other transporters > Transmembrane electron carriers

[Genes in model organisms]
* Escherichia coli K-12 MG1655: torD

[Cross-references]
* COG: COG3381
* TC: 5.A.3.4

[References]
* Mejean V et al. TMAO anaerobic respiration in Escherichia coli: involvement of the tor operon. Mol Microbiol 11:1169-79 (1994) PMID:8022286
